Csnk2a1
Mus musculus, iPTMnet

Note: the organism is that of the substrates

Substrates (phosphorylation sites) (5):
- Cdh1 (cadherin 1): S840 (SIGNOR); S853 (SIGNOR); S855 (SIGNOR); PMID 10671552
- Egr1 (early growth response 1): S348 (SIGNOR); S376 (SIGNOR); T361 (SIGNOR); T389 (SIGNOR); T516 (SIGNOR); PMID 8662759
- Hoxb7 (homeobox B7): S133 (SIGNOR); T204 (SIGNOR); PMID 11290787
- Klf1 (Kruppel-like transcription factor 1 (erythroid)): T23 (SIGNOR); PMID 9722526
- Vtn (vitronectin): T69 (SIGNOR); PMID 9733784
